Text mining of the figure suggests these Homo sapiens genes: CETP, ABCG8, CD36, HMGCR, APOA4, CYP7A1, LPL

Caption: IPA identified ‘LXR/RXR activation’ as the canonical pathway with the highest predicted potential/significance of being affected by the altered levels of TTR, ApoA-I and GDI-2 in HepG2 cells that were treated with T. indica fruit extract. Lines between the proteins represent known interactions. Red nodes indicate overexpression of genes induced by the extract, which was based on our previous report . Abbreviation: ABCA1, ATP-binding cassette sub-family A member 1; ABCG1, ATP-binding cassette sub-family G member 1; ABCG5, ATP-binding cassette sub-family G member 5; ABCG8, ATP-binding cassette sub-family G member 8; ECHS, enoyl CoA hydratase; HADH, hydroxyacyl-CoA dehydrogenase; HMGCR, HMG-CoA reductase; CYP7A1, cytochrome P450, family 7, subfamily A, polypeptide 1; LDLR, low density lipoprotein receptor; CETP, cholesterylester transfer protein; CD36, cluster of differentiation 36; NCOR, nuclear receptor corepressor; LXR, liver X receptor; RXR, retinoid X receptor; 9-cis-RA, 9-cis-retinoic acid; LPL, lipoprotein lipase; PLTP, phospholipid transfer protein; SREBP-1c, sterol regulatory element-binding protein 1c; FASN, fatty acid synthase; SCD1, stearoyl-conzyme A desaturase 1; ACC, acetyl-CoA carboxylase; APOA4, apolipoprotein A-4; LDL, low density lipoprotein; HDL, high density lipoprotein.
Paper: Tamarindus indica Extract Alters Release of Alpha Enolase, Apolipoprotein A-I, Transthyretin and Rab GDP Dissociation Inhibitor Beta from HepG2 Cells. Ursula Rho Wan Chong, et al. PLoS One. 2012;7(6):e39476. PMC3378544, Figure 4
Pathway figure: Tamarindus indica Extract Alters Release of Alpha Enolase, Apolipoprotein A-I, Transthyretin and Rab GDP Dissociation Inhibitor Beta from HepG2 Cells
